MNXR112027: R08482

Reaction: harman (MNXM11747) = tryptamine (MNXM806)
Not balanced or not checked.
Compounds:
- harman (MNXM11747; chebi:5623), C12H10N2, charge 0, SMILES CC1=C2NC3=C(C=CC=C3)C2=CC=N1
- tryptamine (MNXM806; chebi:57887), C10H13N2, charge 1, SMILES [NH3+]CCC1=CNC2=CC=CC=C12

The same reaction in each source database:
- KEGG R08482: Tryptamine <=> Harman
- ModelSEED rxn12127 (R08482): Tryptamine = Harman
